AMP biosynthesis via salvage pathway in Bacteroides thetaiotaomicron (strain ATCC 29148 / DSM 2079 / JCM 5827 / CCUG 10774 / NCTC 10582 / VPI-5482 / E50)

Class: Purine metabolism

Sub-pathway: AMP from ADP
Step 1 of 1: Adenylate kinase, gene adk (BT_4387), UniProt Q89ZJ0, EC 2.7.4.3
  AMP + ATP = 2 ADP [RHEA:12973]
  Location: Cytoplasm
  Evidence for the pathway: by sequence model

Sub-pathway: AMP from adenine
Step 1 of 1: Adenine phosphoribosyltransferase, gene apt (BT_3267), UniProt Q8A2N8, EC 2.4.2.7
  AMP + diphosphate = 5-phospho-alpha-D-ribose 1-diphosphate + adenine [RHEA:16609]
  Location: Cytoplasm
  Evidence for the pathway: by sequence model
